Organism: Homo sapiens
Source: CPAD, pathway category

Members (24):
ATAD2, CHSY1, CNOT1, CXCL12, CXCR4, DNMT1, GLI1, KRAS, LGALS1, LMNA, MEN1, NFKB1, PBXIP1, PTCH1, RACK1, RPS6KB2, SKI, SOX2, SPOP, STK11, TGFB1, TRIM16, TUSC3, WWOX

Category: Hedgehog signaling pathway